# Ribitol
KEGG compound C00474
Also called: Adonitol

Properties
Formula: C5H12O5
Exact mass: 152.0685
Mol weight: 152.15

Reactions
Riboflavin + H2O <=> Ribitol + Lumichrome (R01732, EC 3.5.99.1)
Ribitol + 2 Ferricytochrome c <=> D-Ribulose + 2 Ferrocytochrome c + 2 H+ (R01892, EC 1.1.2.2)
Ribitol + NAD+ <=> D-Ribulose + NADH + H+ (R01895, EC 1.1.1.56)

Pathways
Pentose and glucuronate interconversions (map00040)
Riboflavin metabolism (map00740)
Metabolic pathways (map01100)

Comment
Same as: D12847

Cross-references
CAS: 488-81-3
PubChem: 3757
ChEBI: 15963
KNApSAcK: C00001171
PDB-CCD: RB0[PDBj]
J-GLOBAL: J6.033J
